Pathway figure: The impact of elevated CO2 on the normal pathway of fatty acid synthesis in Brassica seeds (Uprety et al
Paper: Rising atmospheric carbon dioxide on grain quality in crop plants. Dinesh Chandra Uprety, et al. Physiol Mol Biol Plants. 2010 Jul;16(3):215-227. PMC3550675, F1

Caption: The impact of elevated CO2 on the normal pathway of fatty acid synthesis in Brassica seeds (Uprety et al. , )
